Organism: Clostridium tetani E88
Source: RegPrecise 3
Regulator type: RNA regulatory element
Size: 1 genes in 1 operons
Method: comparative genomics reconstruction; positions are relative to the first gene's start codon

Regulated operons:
- rplS. Element: GGGCGGTCCTCTGTT... at -48 (score 21.3). Genes: rplS (CTC01252): LSU ribosomal protein L19p.

Regulon: L19_leader regulon
Biological process: Ribosome biogenesis
Regulator family: RF00556
Regulog: L19_leader - Clostridiaceae
